Salmonella enterica serotype O:2 O antigen biosynthesis (MetaCyc pathway; reactions matched in BKMS-react)

- undecaprenyl-phosphate galactose phosphotransferase (EC 2.7.8.6): UDP-alpha-D-galactose + undecaprenyl phosphate = UMP + alpha-D-galactosyl-diphosphoundecaprenol
   note: natural substrates
   ids: KEGG R01535; MetaCyc 2.7.8.6-RXN; BRENDA BR48094
-  (EC 2.4.1); GDP-mannose:alpha-L-Rha-(1->3)-alpha-D-Gal-PP-Und alpha-1,4-mannosyltransferase (EC 2.4.1.378): GDP-alpha-D-mannose + alpha-L-Rha-(1->3)-alpha-D-Gal-PP-Und = GDP + alpha-D-Man-(1->4)-alpha-L-Rha-(1->3)-alpha-D-Gal-PP-Und
   note: natural substrates
   ids: KEGG R08858; MetaCyc RXN-21843; BRENDA BR53235
-  (EC 2.4.1); dTDP-Rha:alpha-D-Gal-diphosphoundecaprenol alpha-1,3-rhamnosyltransferase (EC 2.4.1.377): dTDP-beta-L-rhamnose + alpha-D-galactosyl-diphospho-ditrans,octacis-undecaprenol = dTDP + alpha-L-Rha-(1->3)-alpha-D-Gal-PP-Und
   note: natural substrates
   ids: KEGG R08857; MetaCyc RXN-21844; BRENDA BR53234
- CDP-abequose:alpha-D-Man-(1->4)-alpha-L-Rha-(1->3)-alpha-D-Gal-PP-Und alpha-1,3-abequosyltransferase (EC 2.4.1.60): CDP-alpha-D-paratose + alpha-D-Man--(1rarr4)-alpha-L-Rha-(1rarr3)-alpha-D-Gal-PP-Und = alpha-D-Par-(1rarr3)-alpha-D-Man-(1rarr4)-alpha-L-Rha-(1rarr3)-alpha-D-Gal-PP-Und + CDP + H+
   note: natural substrates
   ids: MetaCyc RXN-21854
-  (EC 2.4.99): alpha-D-Par-(1rarr3)-alpha-D-Man-(1rarr4)-alpha-L-Rha-(1rarr3)-alpha-D-Gal-PP-Und = Salmonella enterica serotype O:2 O antigen + di-trans,octa-cis-undecaprenyl diphosphate + H+
   note: natural substrates, protein
   ids: MetaCyc RXN-22030
- no enzyme assigned: alpha-D-Par-(1rarr3)-alpha-D-Man-(1rarr4)-alpha-L-Rha-(1rarr3)-alpha-D-Gal-PP-Und + H+ = alpha-D-Par-(1rarr3)-alpha-D-Man-(1rarr4)-alpha-L-Rha-(1rarr3)-alpha-D-Gal-PP-Und + H+
   note: natural substrates
   ids: MetaCyc TRANS-RXN-430
Gene names in square brackets are Swiss-Prot proteins with that EC number.